Crosstalk between chondrocyte and synoviocyte
Articular Cartilage Changes in Maturing Athletes. Ayala Luria, et al. Sports Health. 2014 Jan;6(1):18-30. PMC3874229, F5

Crosstalk between chondrocyte and synoviocyte. Activation of signaling pathway either by mechanical injury or subinflammation produces cytokines, chemokines, and proteolytic enzymes that shift the homeostasis into a catabolic state. The expression of several matrix-degrading enzymes (metalloproteinase 1 [MMP-1], MMP-2, MMP-3, MMP-9, MMP-13) is increased and causes cartilage breakdown. Apoptosis seems to be mediated by proinflammatory mediators and reactive oxygen species. Aged chondrocytes have an insufficient response to growth factor and hence fail to restore the cartilage. The degradation pathway stays on, and continuation of matrix degradation leads to the development of osteoarthritis.

Text mining of the figure suggests these Homo sapiens genes: TNF, MMP21, MMP19, MMP24, MMP20, MMP3, CXCL8, MMP12, IL1B, MMP14, MMP15, MMP16, MMP1, MMP2, MMP7, MMP27, MMP28, MMP23B, MMP10, IL6, MMP8, MMP13, IL1A, MMP9, MMP11, MMP17, MMP25
